Snorc (MGI:MGI:1920484)
GO-CAM causal activity model. Organism: Mus musculus.

Other statements:
- Snorc (located in cell periphery) [direct assay: PMID 21624478]